Pathway figure: Main mechanism for cancer undergoes MDR
Paper: The role and therapeutic potential of glucose metabolism in multidrug resistance of cancer. Qijing Wang, et al. Front Cell Dev Biol. 2025;13(NA). PMC12222209, F1
Candidate Homo sapiens genes, from OCR of the figure and alias matching: PIK3CA, PIK3CB, PIK3CD, PIK3CG, PIK3R3, PIK3R4, PIK3R5, PIK3R6, PIK3R1, PIK3R2, AKT1, AKT2, AKT3, HIF1A, VEGFA, VEGFB, VEGFC, VEGFD, PGF, ABCB6, CD9, MDM4, ABCC1, MSH3, PGP, ABCB1, PGPEP1, ABCG2

Caption: The main mechanism for cancer undergoes MDR. The PI3K/Akt signaling pathway enhances the drug efflux capacity of ABC transporters by facilitating energy supply through aerobic glycolysis. Hypoxia-inducible factor 1-alpha (HIF-1α) activates the transcription of various genes, such as vascular endothelial growth factor (VEGF), glucose transporters, and glycolytic enzymes, thereby modulating glucose metabolism to support the Warburg effect and regulating the expression of ABC transport proteins. Additionally, c-Myc influences glucose metabolism and augments the expression and activity of ABCG2. These signaling pathways reprogram glucose metabolism and impact the expression of ABCs transporter proteins (P-gp, MRP1, ABCG2, etc.), resulting in cancer MDR. MDR, multidrug resistance; HIF-1α, hypoxia-inducible factor 1-alpha; VEGF, vascular endothelial growth factor; ABCG2, ATP-binding cassette transporter G2; P-gp, P-glycoprotein; MRP1, multidrug resistance related protein 1
